MNXR95843: Anthranilate synthase

Reaction: anthranilate + H(+) + pyruvate + L-glutamate = chorismate + L-glutamine
Mass and charge balanced.
Compounds:
- anthranilate (MNXM188; chebi:16567), C7H6NO2, charge -1, SMILES NC1=C(C(=O)[O-])C=CC=C1
- H(+) (MNXM1; mnx:PROTON), H, charge 1, SMILES [H+]
- pyruvate (MNXM23; chebi:15361), C3H3O3, charge -1, SMILES CC(=O)C(=O)[O-]
- L-glutamate (MNXM741173; chebi:29985), C5H8NO4, charge -1, SMILES [NH3+][C@@H](CCC(=O)[O-])C(=O)[O-]
- chorismate (MNXM337; chebi:29748), C10H8O6, charge -2, SMILES C=C(O[C@@H]1C=C(C(=O)[O-])C=C[C@H]1O)C(=O)[O-]
- L-glutamine (MNXM37; chebi:58359), C5H10N2O3, charge 0, SMILES NC(=O)CC[C@H]([NH3+])C(=O)[O-]
EC numbers: 4.1.3.27 (anthranilate synthase)

The same reaction in each source database:
- BiGG ANS (Anthranilate synthase): Anthranilate + L-Glutamate + H+ + Pyruvate = Chorismate + L-Glutamine
- BiGG ATNS (Anthrnailate synthase): Anthranilate + L-Glutamate + H+ + Pyruvate = Chorismate + L-Glutamine
- KEGG R00986 (chorismate pyruvate-lyase (amino-accepting)): Chorismate + L-Glutamine <=> Anthranilate + Pyruvate + L-Glutamate
- MetaCyc ANTHRANSYN-RXN: chorismate + L-glutamine => H+ + anthranilate + L-glutamate + pyruvate
- Rhea 21732: chorismate + L-glutamine = anthranilate + pyruvate + L-glutamate + H(+)
- SABIO-RK 1280: L-Glutamine + Chorismate = Pyruvate + L-Glutamate + Anthranilate
- ModelSEED rxn00727 (Chorismate pyruvate-lyase (amino-accepting); R00986; TrpE; anthranilate synthase; anthranilate synthase component II; anthranilate synthesis; anthranilate synthetase; anthranilatesynthase; chorismate lyase; chorismate pyruvate-lyase (amino-accepting); chorismate pyruvate-lyase (amino-accepting, anthranilate-forming)): L-Glutamine + Chorismate = Pyruvate + L-Glutamate + H+ + Anthranilate
- ModelSEED rxn27709 (anthranilate synthetase; ANTHRANSYN-RXN.d; Chorismate pyruvate-lyase (amino-accepting); TrpE; anthranilate synthase; anthranilate synthase component II; anthranilate synthesis; anthranilatesynthase; chorismate lyase; chorismate pyruvate-lyase (amino-accepting); chorismate pyruvate-lyase (amino-accepting, anthranilate-forming)): L-Glutamine + Chorismate = Pyruvate + L-Glutamate + H+ + Anthranilate
- ModelSEED rxn38042 (ANTHRANSYN-RXN.n; Chorismate pyruvate-lyase (amino-accepting); TrpE; anthranilate synthase; anthranilate synthase component II; anthranilate synthesis; anthranilate synthetase; anthranilatesynthase; chorismate lyase; chorismate pyruvate-lyase (amino-accepting); chorismate pyruvate-lyase (amino-accepting, anthranilate-forming)): L-Glutamine + Chorismate = Pyruvate + L-Glutamate + H+ + Anthranilate
- ModelSEED rxn38043 (ANTHRANSYN-RXN.w; Chorismate pyruvate-lyase (amino-accepting); TrpE; anthranilate synthase; anthranilate synthase component II; anthranilate synthesis; anthranilate synthetase; anthranilatesynthase; chorismate lyase; chorismate pyruvate-lyase (amino-accepting); chorismate pyruvate-lyase (amino-accepting, anthranilate-forming)): L-Glutamine + Chorismate = Pyruvate + L-Glutamate + H+ + Anthranilate
- VMH ANS: chorismate + L-glutamine => h + Pyruvate + L-glutamate + anthranilate
